Reactions and enzymes of one metabolic pathway
- trimethylamine-corrinoid protein Co-methyltransferase (EC 2.1.1.250): trimethylamine + a [Co(I) trimethylamine-specific corrinoid protein] = a [methyl-Co(III) trimethylamine-specific corrinoid protein] + dimethylamine
   note: natural substrates, protein
   ids: MetaCyc RXN-8102; BRENDA BR50044
- [methyl-Co(III) methylamine-specific corrinoid protein]:coenzyme M methyltransferase (EC 2.1.1.247): a [methyl-Co(III) trimethylamine-specific corrinoid protein] + coenzyme M = methyl-CoM + a [Co(I) trimethylamine-specific corrinoid protein]
   note: natural substrates, protein
   ids: MetaCyc RXN-8103; BRENDA BS417880,BS418129
Gene names in square brackets are Swiss-Prot proteins with that EC number.

Pathway: methanogenesis from trimethylamine (MetaCyc pathway; reactions matched in BKMS-react)